A KEGG ortholog group

Functional classification
* KEGG Orthology (KO) > Brite Hierarchies > Protein families: signaling and cellular processes > Domain-containing proteins not elsewhere classified
* Domain-containing proteins not elsewhere classified > Fibronectin (FN) domain-containing proteins > Fibronectin type III domain-containing proteins

The ortholog described above: astrotactin
KEGG ortholog K24479
Symbol: ASTN

Genes in model organisms
* Homo sapiens (human): ASTN2, ASTN1
* Mus musculus (house mouse): Astn1, Astn2
* Rattus norvegicus (rat): Astn2, Astn1
* Danio rerio (zebrafish): astn1

Cross-references
* TC: 9.B.87.2

References
* Zheng C et al. CNS gene encoding astrotactin, which supports neuronal migration along glial fibers. Science 272:417-9 (1996) PMID:8602532
* Lionel AC et al. Disruption of the ASTN2/TRIM32 locus at 9q33.1 is a risk factor in males for autism spectrum disorders, ADHD and other neurodevelopmental phenotypes. Hum Mol Genet 23:2752-68 (2014) doi:10.1093/hmg/ddt669
